ruxolitinib
Rattus norvegicus, Comparative Toxicogenomics Database, MeSH C540383

Ruxolitinib results in decreased phosphorylation of protein:
- Edn1 (PMID 30670587)

Effects on cell and tissue processes:
- ruxolitinib results in decreased ATP biosynthetic process, in Hepatocytes, Cells, Cultured (PMID 29655783)
